The roles of G proteins in the activation of TRPC4 and TRPC5 transient receptor potential channels
The roles of G proteins in the activation of TRPC4 and TRPC5 transient receptor potential channels. Hana Kim, et al. Channels (Austin). 2012 Sep 1;6(5):333-343. PMC3508772, F3

Figure 3. Negative regulatory mechanisms of TRPC4 and TRPC5 channels. Phosphorylation of TRPC4 and TRPC5 channels by PKA and PKC works as an inactivation pathway of TRPC4 and TRPC5 channels. On the other hand, PtdIns(4,5)P2 hydrolysis negatively regulates TRPC4 and TRPC5.
